Pathway figure: 100 YEARS OF VITAMIN D: Dose–response for change in 25-hydroxyvitamin D after UV exposure: outcome of a systematic review
Paper: 100 YEARS OF VITAMIN D: Dose–response for change in 25-hydroxyvitamin D after UV exposure: outcome of a systematic review. Ann R Webb, et al. Endocr Connect. 2021 Oct 1;10(10):R248-R266. PMC8558903, F1

Caption: The cutaneous synthesis of vitamin D and path to its measured and active forms. UV radiation (specifically UVB), naturally present in sunlight, falling on unprotected skin, initiates vitamin D synthesis when it causes 7-dehydrocholesterol to photoisomerise to previtamin D. This is a rapid reaction. Thereafter, a slow heat isomerisation taking several hours results in the change from previtamin D to vitamin D. The vitamin D binds to a vitamin D binding protein and enters the circulation, from whence it is hydroxylated in the liver to form 25-hydroxyvitamin D, the measure of which is used to define vitamin D status. There are therefore several steps between the delivery of a dose of UVB to the skin, and the measurement of the response quantified as a change in the circulating 25OHD. The basic pathway is represented by black text in boxes. Photoproducts in orange are biologically inert and limit the supply of vitamin D despite prolonged exposure to UV radiation. 7DHC, 7-dehydrocholesterol; DBP, D binding protein; 25OHD, 25hydroxyvitamin D; 1,25(OH)2D, 1,25 dihydroxyvitamin D; Transvit., transvitamin.
